SYK: innate immunity interactions
Curated in InnateDB. Organism: Homo sapiens.

- FCER1G physically associates with SYK (physical association). anti bait coimmunoprecipitation, T cell, peripheral blood mononuclear cells, PMID 11352243
- MS4A2 physically associates with SYK (physical association). pull down, basophilic leukemia cell, PMID 8910399
- SYK directly interacts with FCER1G (direct interaction). far western blotting, basophilic leukemia cell line, PMID 8071371
- SYK directly interacts with MS4A2 (direct interaction). far western blotting, basophilic leukemia cell line, PMID 8071371
- SYK physically associates with FCER1G (physical association). pull down, basophilic leukemia cell line, PMID 8071371
- SYK physically associates with MS4A2 (physical association). pull down, basophilic leukemia cell line, PMID 8071371